Left side:
- 1D-myo-inositol 2,3,4,5-tetrakisphosphate [1D-myo-inositol 2,3,4,5-tetrakisphosphate(8−)]: CHEBI:177295; formula C6H8O18P4, charge -8; SMILES O=P([O-])([O-])O[C@@H]1[C@@H](OP(=O)([O-])[O-])[C@@H](OP(=O)([O-])[O-])[C@@H](O)[C@H](O)[C@H]1OP(=O)([O-])[O-]
- H2O [water]: CHEBI:15377; formula H2O, charge 0; SMILES O
Right side:
- 1D-myo-inositol 2,4,5-triphosphate [1D-myo-inositol 2,4,5-triphosphate(6−)]: CHEBI:177296; formula C6H9O15P3, charge -6; SMILES O=P([O-])([O-])O[C@H]1[C@@H](O)[C@H](O)[C@@H](OP(=O)([O-])[O-])[C@H](OP(=O)([O-])[O-])[C@H]1O
- phosphate [hydrogenphosphate]: CHEBI:43474; formula HO4P, charge -2; SMILES O=P([O-])([O-])O
Reaction SMILES (left to right): O=P([O-])([O-])O[C@@H]1[C@@H](OP(=O)([O-])[O-])[C@@H](OP(=O)([O-])[O-])[C@@H](O)[C@H](O)[C@H]1OP(=O)([O-])[O-].[H]O[H]>>O=P([O-])([O-])O[C@H]1[C@@H](O)[C@H](O)[C@@H](OP(=O)([O-])[O-])[C@H](OP(=O)([O-])[O-])[C@H]1O.O=P([O-])([O-])O
Status: approved, chemically balanced.

Enzymes curated in Swiss-Prot (1 proteins, 1 organisms):
- Escherichia coli (strain K12): appA, Phytase AppA (P07102; physiological direction left-to-right; experimental; PMID:11035187, PMID:8387749)

Literature: PMID:11035187

These participants make up RHEA:68316: 1D-myo-inositol 2,3,4,5-tetrakisphosphate + H2O = 1D-myo-inositol 2,4,5-triphosphate + phosphate
Cross-references: EcoCyc RXN-17489; MetaCyc RXN-17489
